Corral2021 - Interplay between SMAD2 and STAT5A regulating IL-17A/F expression in Th cells. (SBML model, repository sybila/biodivine-boolean-models) (part 2 of 2)

IL-17A and F are critical cytokines in anti-microbial immunity but also contribute to auto-immune pathologies. Recent evidence suggests that they may be differentially produced by T-helper (Th) cells but the underlying mechanisms remain unknown. To address this question, a logical model containing 82 components and 136 regulatory links was developed and calibrated with original flow cytometry data using naive CD4+ T cells in conditions inducing either IL-17A or F. Model analyses led to the identification of the transcription factors NFAT2A, STAT5A and Smad2 as key components explaining the differential expression of IL-17A and IL-17F, with STAT5A controlling IL-17F expression, and an interplay of NFAT2A, STAT5A and Smad2 controlling IL-17A expression.

- FOXP3: levels 0-1; hgnc 6106; UniProt Q9BZS1 FOXP3. FOXP3 forkhead box P3 with exon 7, Transcription Factor [1] [2]. Effector T (Teff) cells can transiently express FOXP3 upon activation. STAT5-signaling cytokine induces FOXP3 upregulation in vitro in activated human T effec cells, Figure 1(expression data in human cells) [3]. Auto-activated: Figure 4, (binding and functional data in mice model) [4]. Activated by NFAT and SMAD3: Figure 4, 6 and 7 (binding and functional data in mice cells) [5]. Inhibited by RORGT: Figure 1, 2, 4 and 5 (binding and functional data in human cells) [6]. We assume that Stat1 inhibits Foxp3, Figure S1, putative bind
- IL2R: levels 0-2. Activated by its subchain(s) IL2RA, IL2RB, CGC and by its associated cytokine(s) (secreted IL2). When the IL2RA chain is present, a functional state of the receptor or a higher activation level is reached.
- IL2RA: levels 0-1; hgnc 6008; UniProt P01589 IL2RA. Interleukin 2 receptor subunit alpha (CD25) [1]. IL2RA is a subchain of the IL-2 receptor [2]. Activated by NFKB: Analysis of the human IL-2Rα promoter region revealed PRRI as a critical element that contains an NF-κB binding, Figure 3 (Binding and Functional data in human cells) [3]. Activated by NFAT: Two NFAT sites in the intronic PRRIV enhancer and two NFAT sites located at approximately −585 and −650 in the mouse IL-2Rα gene were reported to control IL-2Rα promoter activity in T cells, Figure 1and 2 (Functional and binding data in mice and data also corroborated in human cells) [4]. The i
- IL2RB: levels 0-1; hgnc 6009; UniProt P14784 IL2RB. Interleukin 2 receptor subunit beta [1]. IL2RB is a subchain of the IL-2 and IL-15 receptors [2]. We consider the constitutively expression of IL2RB.
- STAT5B: levels 0-2; hgnc 11367; UniProt P51692 STAT5B. Stat5B, signal transducer and activator of transcription 5B, transcription factor [1] [2]. Activated by IL2R: (functional and binding data in human cells) [3]. Inhibited by ERK, Figure 2 [4]. The presence of IL2 receptor at a high level (= 2) leads to obtain a STAT5B = 2 level, provided that ERK is not present, otherwise, STAT5B will be equal to 1, likewise a low level of IL2R = 1 and the non-presence of ERK, lead to STAT5B = 1.
- CGC: levels 0-1; hgnc 6010; UniProt P31785 IL2RG. Common Chain Gamma (Interleukin 2 receptor subunit gamma) [1]. CGC is a subchain shared by the IL-2, IL-4, IL-15 and IL-21 receptors [2]. We consider the constitutively expression of CGC.
- IL2: levels 0-1; hgnc 6001; UniProt P60568 IL2. Interleukin 2 [1] [2]. IL2 secreted by the cell. Activated by NFKB: Figure 6 and 7 (binding and functional data in mice model) [3]. Activated by NFAT: Figure 2C (functional data in mice model) [4]. AP1 forms part of the TFs to induce IL2. NFKB, NFAT, AP1, cooperates together on the IL2 transcription [5]. SATB1 is a negative regulator of IL12 and IL2Ralpha. SATB1 directly binds to the upstream regulatory region of IL2Ralpha, Figure 1 (Binding data in human cells) [6]. Inhibited by Foxp3: Figure 1A (functional data in mice model) [7].
- SMAD2: levels 0-1; hgnc 6768; UniProt Q15796 SMAD2; hgnc 6769; UniProt P84022 SMAD3. Smad 2, SMAD family member 2 [1] [2]- Smad 3, SMAD family member 3 [3] [4]. Smad2 and Smad3 are activated by TGFB [5]. Functional and binding data in mice model show that Smad2 and Smad3 are necessary for the differentiation of Tregs, Figure 1 [6] through the activation of FOXP3 and IL2RA. In other hand, Smad2 is required for IL17 differentiation, Figure 3 [6] but Smad3 inhibits it, Figure 2 and 3 [7], this indicates unique targets genes of specific SMADs. We consider these interactions in the model with one unique node for Smad2 and Smad3, but in the annotation of IL17A and FOXP3 we specify t
- STAT5A: levels 0-2; hgnc 11366; UniProt P42229 STAT5A. Stat5A, signal transducer and activator of transcription 5A, transcription factor [1] [2]. Activated by IL2R: (functional and bindind data in human cells) [3]. Activated by IL12 and IL1B, these interactions are hypothesis based on experimental results of qPCR, where we observe that the expression of STAT5A was higher with the addition of IL12 and IL1B together in the medium, in comparison with IL1B or IL12 alone. Experiment CC9. Although the presence of IL2R=2; IL12 and IL1 cytokines are necessary to obtain STAT5A in a high level.
- GP130: levels 0-1; hgnc 6022; UniProt P40189 IL6ST. Glycoprotein 130 (Interleukin 6 signal transducer pseudogene 1) [1]. GP130 is a subunit of IL-6, IL-21, IL-23 and IL-27 receptors [2]. We consider the constituvely expression of GP130.
- IL23R: levels 0-1; hgnc 19100; UniProt Q5VWK5 IL23R. IL23R, interleukin 23 receptor [1] Activated by its subchain(s) IL12RB1, GP130 and by its associated cytokine(s) (external IL23) [2]. Activated by RORGt: Results suggest that RORγt contributes to directing the expression of IL23R, Fig 1b (Functional data in mice model) [3]. Activated by Stat3: Residual expression of IL-23R, consistently found in the absence of RORγt, may be directed by STAT3. IL-23R expression is completely abrogated in STAT3-deficient cells, Figure 3C (Functional data in mice model) [4]. Myd88-deficient Th17 cells show reduced IL23R expression and mTOR activation leading to i
- FOXP3_2: levels 0-1. FOXP3 forkhead box P3 isoform, excision of exon 7. IL1b promotes excision of FOXP3 exon7, Figure 2 (human cells and biopsies) [1]. Although the article directly mentions the participation of IL1B in the induction of FOXP3 isoform, we suggest that it does so through the receptor. MINA promotes the Th17 program and inhibits the FOXP3 expression, Figure 5, Experimental validation in mice models [2]. FOXP3 is an inhibitor of SATB1 (see SATB1 annotation). --------------------------------------------------------------------------------------------------------------------------------------------- In
- SATB1: levels 0-1; UniProt Q01826 SATB1. SATB1, DNA binding protein SATB1[1]. FOXP3 acts as a transcriptional repressor, directly supressing the SATB1 locus and indirectly through induction of miRNAs that bound the SATB1 3´UTR, Figure 4 (Binding data in human cells) [2]. They do not indicate exactly which isoform of FOXP3 inhibits SATB1, in this model it is considered the inhibition of SATB1 by FOXP3delta7 (induced by IL1R) like a hypothetical interaction. SATB1 is induced by RORGt. This interaction was predicted in [3]. Yosef's model does not specify whether the interaction is positive or negative and we hypothesize that it is posit
- MINA: levels 0-1. MINA, MINA is induced by RORGt, validation using a RORGt-knockout mice model [1]. MINA is inhibited by STAT5A. This interaction was predicted in [1]. Yosef's model does not specify whether the interaction is positive or negative and we hypothesize that it is negative in base of TFs expression data (qPCR measurements developed in our lab). --------------------------------------------------------------------------------------------------------------------------------------------- In the experimental results, we observe that FOXP3 is expressed in greater quantity in the Th17 condition, while its
- RUNX1: levels 0-2; hgnc 10471; UniProt Q01196 RUNX1. RUNX1, Runt-related transcription factor [1] [2]. Is activated by RORGt, interaction predicted in [3] (Binding data). Is activated by STAT3, interaction predicted in [3] (Binding data). An overexpression of Runx1 is important to reverse the inhibitory effects of Tbet on IL17A production by Th17 cells, for this reason, we consider two levels of Runx1 in the model.
- RORA: levels 0-1; hgnc 10258; UniProt P35398 RORA. RORA, RAR related Orphan Receptor alpha, transcription factor [1] [2]. RORA is highly expressed in Th17 cells in a STAT3-dependent manner, Figure 1c (Functional data in mice model) [3]. Is activated by IRF4, RUNX1, RORGt, these interactions were predicted in [4] (Bindind data). We assume that a positive interaction is established between the three components and RORA. Hypothesis: IL23R induces directly the expression of RORA, we assume this hypothesis in based on experimental results (qPCR) Experiment CC9.
- IL6R: levels 0-1; hgnc 6019; UniProt P08887 IL6R. IL6R, interleukin 6 receptor [1]. Activated by its subchain(s) IL6R and GP130 and by its associated cytokine(s) (external and autocrine IL6) [2].
- TGFBR: levels 0-1; hgnc 11772; UniProt P01137 TGFB1. Transforming growth factor beta receptor 1 [1]. Activated by its subchain(s) and by its associated cytokine(s) (external TGFB) [2].
- IL6_In: levels 0-1; fixed
- CXCR4: levels 0-1; hgnc 2561; UniProt P61073 CXCR4. C-X-C motif chemokine receptor 4, CXCR4 [1], [2]. We hypothesized that cxcr4 is inhibited by IL12 + IL1B based on our experimental data.
- ITK: levels 0-2; hgnc 6171; UniProt Q08881 ITK. Interleukin-2 inducible T cell kinase, ITK [1] [2]. ITK participates in the crosstalk between TCR and cytokine signaling that differentially affects the activation of distinct signaling pathways involving mTOR and STAT5 activation downstream of IL2. ITK is activated by TCR [3]. We hypothesized that cxcr4 directly activates Itk based on our experimental results.

Logical rules
- IL6_Aut: level 1 if PI3K = 2; otherwise 0
   inputs: PI3K (activates)
- STAT1: level 1 if IL12R = 0 and IL6R = 1 or IL12R = 1; otherwise 0
   inputs: IL12R (activates), IL6R (activates)
- Tbet: level 1 if STAT1 = 0 and Tbet = 1 or STAT1 = 1 and Tbet = 0 and AP1 = 1 and NFAT1 = 1 and NFKB = 1 and Blimp1 <= 1 and RUNX1 <= 1 or STAT1 = 1 and Tbet = 1; otherwise 0
   inputs: STAT1 (activates), Tbet (activates), AP1 (activates), NFAT1 (activates), NFKB (activates), Blimp1 (inhibits), RUNX1 (inhibits)
- IFNg: level 1 if STAT1 = 1 and Tbet = 1 and STAT4 = 1 and AP1 = 1 and NFAT1 = 1 and RUNX3 = 1 and EOMES = 1; otherwise 0
   inputs: STAT1 (activates), Tbet (activates), STAT4 (activates), AP1 (activates), NFAT1 (activates), RUNX3 (activates), EOMES (activates)
- IL12RB1: otherwise 1
- IL12RB2: otherwise 1
- IL12R: level 1 if IL12_In = 1 and IL12RB1 = 1 and IL12RB2 = 1; otherwise 0
   inputs: IL12_In (activates), IL12RB1 (activates), IL12RB2 (activates)
- STAT4: level 1 if IL12R = 1; otherwise 0
   inputs: IL12R (activates)
- IL1RAP: otherwise 1
- IL1R1: otherwise 1
- STAT3: level 1 if IL1R = 0 and AP1 = 1 and NFKB = 1 and IL23R = 0 and IL6R = 1 or IL1R = 0 and AP1 = 1 and NFKB = 1 and IL23R = 1 or IL1R = 1 and AP1 = 1 and NFKB = 1; otherwise 0
   inputs: IL1R (activates), AP1 (activates), NFKB (activates), IL23R (activates), IL6R (activates)
- IL21: level 1 if STAT3 = 1 and NFAT1 = 1 and cMAF = 1; otherwise 0
   inputs: STAT3 (activates), NFAT1 (activates), cMAF (activates)
- IL17A: level 1 if STAT3 = 1 and RORGt = 1 and AP1 = 1 and IRF4 = 1 and AHR = 1 and NFAT2A = 2 and STAT5B <= 1 and SMAD2 = 1 and RORA = 1 or STAT3 = 1 and RORGt = 1 and AP1 = 1 and IRF4 = 1 and AHR = 1 and NFAT2A = 2 and STAT5B = 2 and SMAD2 = 1 and STAT5A <= 1 and RORA = 1; otherwise 0
   inputs: STAT3 (activates), RORGt (activates), AP1 (activates), IRF4 (activates), AHR (activates), NFAT2A (activates), STAT5B (inhibits), SMAD2 (activates), STAT5A (inhibits), RORA (activates)
- IL17F: level 1 if STAT1 = 0 and STAT3 = 1 and RORGt = 1 and AP1 = 1 and NFAT1 = 1 and Blimp1 = 2 and IRF4 = 1 and AHR = 1 and STAT5B <= 1 or STAT1 = 0 and STAT3 = 1 and RORGt = 1 and AP1 = 1 and NFAT1 = 1 and Blimp1 = 2 and IRF4 = 1 and AHR = 1 and STAT5B = 2 and STAT5A <= 1 or STAT1 = 1 and RORGt = 1 and AP1 = 1 and NFAT1 = 1 and Blimp1 = 2 and IRF4 = 1 and AHR = 1 and STAT5B <= 1 or STAT1 = 1 and RORGt = 1 and AP1 = 1 and NFAT1 = 1 and Blimp1 = 2 and IRF4 = 1 and AHR = 1 and STAT5B = 2 and STAT5A <= 1; otherwise 0
   inputs: STAT1 (activates), STAT3 (activates), RORGt (activates), AP1 (activates), NFAT1 (activates), Blimp1 (activates), IRF4 (activates), AHR (activates), STAT5B (inhibits), STAT5A (inhibits)
- RORGt: level 1 if Tbet = 0 and STAT3 = 0 and AP1 = 1 and NFAT1 = 1 and IRF4 = 1 and RUNX1 >= 1 or Tbet = 0 and STAT3 = 1 and RUNX1 >= 1 or Tbet = 1 and STAT3 = 1 and RUNX1 >= 1; otherwise 0
   inputs: Tbet (inhibits), STAT3 (activates), AP1 (activates), NFAT1 (activates), IRF4 (activates), RUNX1 (activates)
- TCR: level 1 if LCK = 1 and MHCII = 1; level 2 if LCK = 1 and MHCII = 2; otherwise 0
   inputs: LCK (activates), MHCII (activates)
- IL1R: level 1 if IL1_In = 1 and IL1RAP = 1 and IL1R1 = 1; otherwise 0
   inputs: IL1_In (activates), IL1RAP (activates), IL1R1 (activates)
- CD28: level 1 if LCK = 1 and CD80 = 1; otherwise 0
   inputs: LCK (activates), CD80 (activates)
- LCK: level 1 if TCR = 2 and CD4 = 1; otherwise 0
   inputs: TCR (activates), CD4 (activates)
- ZAP70: level 1 if TCR = 2 and LCK = 1; otherwise 0
   inputs: TCR (activates), LCK (activates)
- LAT: level 1 if ZAP70 = 1; otherwise 0
   inputs: ZAP70 (activates)
- VAV: level 1 if CD28 = 0 and ZAP70 = 1 and LAT = 1 or CD28 = 1; otherwise 0
   inputs: CD28 (activates), ZAP70 (activates), LAT (activates)
- PI3K: level 1 if TCR = 1 and IL1R = 1 and CD28 = 1 and RAS = 1; level 2 if TCR = 2 and IL1R = 1 and CD28 = 1 and RAS = 1; otherwise 0
   inputs: TCR (activates), IL1R (activates), CD28 (activates), RAS (activates)
- SOS: level 1 if CD28 = 0 and LAT = 1 or CD28 = 1; otherwise 0
   inputs: CD28 (activates), LAT (activates)
- PLCG: level 1 if LAT = 1; otherwise 0
   inputs: LAT (activates)
- RAC: level 1 if VAV = 1; otherwise 0
   inputs: VAV (activates)
- PTEN: level 1 if FOXP3 = 1; otherwise 0
   inputs: FOXP3 (activates)
- PIP3: level 1 if PI3K = 1 and PIP2 = 1 and PTEN = 0 or PI3K = 2 and PIP2 = 1; otherwise 0
   inputs: PI3K (activates), PIP2 (activates), PTEN (inhibits)
- IP3: level 1 if PLCG = 1 and PIP2 = 1; otherwise 0
   inputs: PLCG (activates), PIP2 (activates)
- DAG: level 1 if PLCG = 1 and PIP2 = 1; otherwise 0
   inputs: PLCG (activates), PIP2 (activates)
- PKCO: level 1 if PIP3 = 0 and DAG = 1 or PIP3 = 1; otherwise 0
   inputs: PIP3 (activates), DAG (activates)
- RAS: level 1 if SOS = 0 and DAG = 1 or SOS = 1; otherwise 0
   inputs: SOS (activates), DAG (activates)
- ERK1_2: level 1 if RAS = 1 and ITK >= 1; otherwise 0
   inputs: RAS (activates), ITK (activates)
- cFOS: level 1 if ERK1_2 = 1; otherwise 0
   inputs: ERK1_2 (activates)
- AP1: level 1 if cFOS = 1 and cJUN = 1; otherwise 0
   inputs: cFOS (activates), cJUN (activates)
- MEKK1: level 1 if RAC = 0 and RAS = 1 or RAC = 1; otherwise 0
   inputs: RAC (activates), RAS (activates)
- TAK1: level 1 if PKCO = 0 and TRAF6 = 1 or PKCO = 1; otherwise 0
   inputs: PKCO (activates), TRAF6 (activates)
- cJUN: level 1 if MEKK1 = 0 and TAK1 = 1 or MEKK1 = 1; otherwise 0
   inputs: MEKK1 (activates), TAK1 (activates)
- NFAT1: level 1 if IP3 = 1; otherwise 0
   inputs: IP3 (activates)
- NFKB: level 1 if IKK = 1; otherwise 0
   inputs: IKK (activates)
- IKK: level 1 if PKCO = 0 and TAK1 = 1 or PKCO = 1; otherwise 0
   inputs: PKCO (activates), TAK1 (activates)
- cMAF: level 1 if STAT3 = 1; otherwise 0
   inputs: STAT3 (activates)
- Myd88: level 1 if IL1R = 1; otherwise 0
   inputs: IL1R (activates)
- IRAK1_4: level 1 if Myd88 = 1; otherwise 0
   inputs: Myd88 (activates)
- TRAF6: level 1 if IRAK1_4 = 1; otherwise 0
   inputs: IRAK1_4 (activates)
- Blimp1: level 1 if STAT4 = 1 and STAT3 = 0 and STAT5B >= 1; level 2 if STAT4 = 0 and STAT3 = 1 and STAT5B >= 1 or STAT4 = 1 and STAT3 = 1 and STAT5B >= 1; otherwise 0
   inputs: STAT4 (activates), STAT3 (activates), STAT5B (activates)
- RUNX3: level 1 if Tbet = 1; otherwise 0
   inputs: Tbet (activates)
- EOMES: level 1 if RUNX3 = 1; otherwise 0
   inputs: RUNX3 (activates)
- IRF4: level 1 if AP1 = 1 and NFKB = 1; otherwise 0
   inputs: AP1 (activates), NFKB (activates)
- AHR: level 1 if STAT3 = 1; otherwise 0
   inputs: STAT3 (activates)
- NFAT2: level 1 if IP3 = 1; otherwise 0
   inputs: IP3 (activates)
- NFAT4: level 1 if IP3 = 1; otherwise 0
   inputs: IP3 (activates)
- NFAT2A: level 1 if NFAT1 = 1 and NFAT2 = 0 and NFAT4 = 1 and NFAT2A <= 1 and FOXP3 = 0 and ITK >= 1 or NFAT1 = 1 and NFAT2 = 1 and NFAT2A <= 1 and FOXP3 = 0 and ITK >= 1; level 2 if NFAT1 = 0 and NFAT2A = 2 and ITK >= 1 or NFAT1 = 1 and NFAT2 = 0 and NFAT4 = 0 and NFAT2A = 2 and FOXP3 = 0 and ITK >= 1 or NFAT1 = 1 and NFAT2 = 0 and NFAT4 = 1 and NFAT2A = 2 and FOXP3 = 0 and ITK >= 1 or NFAT1 = 1 and NFAT2 = 1 and NFAT2A = 2 and FOXP3 = 0 and ITK >= 1; otherwise 0
   inputs: NFAT1 (dual effect), NFAT2 (activates), NFAT4 (activates), NFAT2A (activates), FOXP3 (inhibits), ITK (activates)
- FOXP3: level 1 if STAT1 = 0 and RORGt = 0 and NFAT1 = 0 and FOXP3 = 1 or STAT1 = 0 and RORGt = 0 and NFAT1 = 1 and FOXP3 = 0 and STAT5B = 2 and SMAD2 = 1 or STAT1 = 0 and RORGt = 0 and NFAT1 = 1 and FOXP3 = 1 or STAT1 = 0 and RORGt = 1 and FOXP3 = 1 or STAT1 = 1 and FOXP3 = 1; otherwise 0
   inputs: STAT1 (inhibits), RORGt (inhibits), NFAT1 (activates), FOXP3 (activates), STAT5B (activates), SMAD2 (activates)
- IL2R: level 1 if IL2RA = 0 and IL2RB = 1 and CGC = 1 and IL2 = 1; level 2 if IL2RA = 1 and IL2RB = 1 and CGC = 1 and IL2 = 1; otherwise 0
   inputs: IL2RA (activates), IL2RB (activates), CGC (activates), IL2 (activates)
- IL2RA: level 1 if NFKB = 1 and NFAT2A >= 1 and FOXP3 = 0 and STAT5B >= 1 and SATB1 = 0 or NFKB = 1 and NFAT2A >= 1 and FOXP3 = 1 and STAT5B = 0 and SMAD2 = 1 and SATB1 = 0 or NFKB = 1 and NFAT2A >= 1 and FOXP3 = 1 and STAT5B >= 1 and SATB1 = 0; otherwise 0
   inputs: NFKB (activates), NFAT2A (activates), FOXP3 (activates), STAT5B (activates), SMAD2 (activates), SATB1 (inhibits)
- IL2RB: otherwise 1
- STAT5B: level 1 if ERK1_2 = 1 and IL2R >= 1; level 2 if ERK1_2 = 0; otherwise 0
   inputs: ERK1_2 (inhibits), IL2R (activates)
- CGC: otherwise 1
- IL2: level 1 if AP1 = 1 and NFAT1 = 1 and NFKB = 1 and FOXP3 = 0 and SATB1 = 0; otherwise 0
   inputs: AP1 (activates), NFAT1 (activates), NFKB (activates), FOXP3 (inhibits), SATB1 (inhibits)
- SMAD2: level 1 if TGFBR = 1; otherwise 0
   inputs: TGFBR (activates)
- STAT5A: level 1 if IL12R = 0 and IL1R = 1 and IL2R >= 1 or IL12R = 1 and IL1R = 0 and IL2R >= 1; level 2 if IL12R = 1 and IL1R = 1 and IL2R >= 1; otherwise 0
   inputs: IL12R (activates), IL1R (activates), IL2R (activates)
- GP130: otherwise 1
- IL23R: level 1 if IL23_In = 0 and STAT3 = 1 and RORGt = 1 and Myd88 = 1 or IL23_In = 1 and IL12RB1 = 0 and STAT3 = 1 and RORGt = 1 and Myd88 = 1 or IL23_In = 1 and IL12RB1 = 1 and STAT3 = 1 and RORGt = 1 and Myd88 = 0 and GP130 = 1 or IL23_In = 1 and IL12RB1 = 1 and STAT3 = 1 and RORGt = 1 and Myd88 = 1; otherwise 0
   inputs: IL23_In (activates), IL12RB1 (activates), STAT3 (activates), RORGt (activates), Myd88 (activates), GP130 (activates)
- FOXP3_2: level 1 if IL1R = 1 and MINA = 0; otherwise 0
   inputs: IL1R (activates), MINA (inhibits)
- SATB1: level 1 if RORGt = 1 and FOXP3_2 = 0; otherwise 0
   inputs: RORGt (activates), FOXP3_2 (inhibits)
- MINA: level 1 if RORGt = 1 and STAT5A = 0; otherwise 0
   inputs: RORGt (activates), STAT5A (inhibits)
- RUNX1: level 1 if STAT3 = 1 and RORGt = 0; level 2 if STAT3 = 1 and RORGt = 1; otherwise 0
   inputs: STAT3 (activates), RORGt (activates)
- RORA: level 1 if STAT3 = 1 and RORGt = 1 and IRF4 = 1 and IL23R = 1 and RUNX1 = 2; otherwise 0
   inputs: STAT3 (activates), RORGt (activates), IRF4 (activates), IL23R (activates), RUNX1 (activates)
- IL6R: level 1 if IL6_Aut = 0 and GP130 = 1 and IL6_In = 1 or IL6_Aut = 1 and GP130 = 1; otherwise 0
   inputs: IL6_Aut (activates), GP130 (activates), IL6_In (activates)
- TGFBR: level 1 if TGFB_In = 1; otherwise 0
   inputs: TGFB_In (activates)
- CXCR4: level 1 if IL12R = 0 or IL12R = 1 and IL1R = 0; otherwise 0
   inputs: IL12R (inhibits), IL1R (inhibits)
- ITK: level 1 if TCR = 2 and CXCR4 = 0; level 2 if TCR = 2 and CXCR4 = 1; otherwise 0
   inputs: TCR (activates), CXCR4 (activates)